MNXR120028: 5-O-methylthujaplicatin O-methyltransferase

Reaction: S-adenosyl-L-homocysteine + O4,O5--dimethylthujaplicatin + H(+) = S-adenosyl-L-methionine + 5-O-methylthujaplicatin
Mass and charge balanced.
Compounds:
- S-adenosyl-L-homocysteine (MNXM1102167; chebi:57856), C14H20N6O5S, charge 0, SMILES NC1=NC=NC2=C1N=CN2[C@@H]1O[C@H](CSCC[C@H]([NH3+])C(=O)[O-])[C@@H](O)[C@H]1O
- O4,O5--dimethylthujaplicatin (MNXM147807; metacycM:CPD-17594), C22H26O7, charge 0, SMILES COC1=CC(C[C@H]2COC(=O)[C@@H]2CC2=CC(OC)=C(OC)C(OC)=C2)=CC=C1O
- H(+) (MNXM1; mnx:PROTON), H, charge 1, SMILES [H+]
- S-adenosyl-L-methionine (MNXM1363767; chebi:59789), C15H23N6O5S, charge 1, SMILES C[S+](CC[C@H]([NH3+])C(=O)[O-])C[C@H]1O[C@@H](N2C=NC3=C2N=CN=C3N)[C@H](O)[C@@H]1O
- 5-O-methylthujaplicatin (MNXM147854; metacycM:CPD-17593), C21H24O7, charge 0, SMILES COC1=CC(C[C@H]2COC(=O)[C@@H]2CC2=CC(OC)=C(O)C(OC)=C2)=CC=C1O
EC numbers: 2.1.1

The same reaction in each source database:
- MetaCyc RXN-16342 (5-O-methylthujaplicatin O-methyltransferase): S-adenosyl-L-methionine + 5-O-methylthujaplicatin => O4,O5--dimethylthujaplicatin + S-adenosyl-L-homocysteine + H+
- ModelSEED rxn43865 (5-O-methylthujaplicatin O-methyltransferase): S-Adenosyl-L-methionine + 5-O-methylthujaplicatin = S-Adenosyl-homocysteine + H+ + O4,O5--dimethylthujaplicatin
